MetaCyc pathway: spongiadioxin C biosynthesis

7 reactions in ModelSEED biochemistry, ordered through shared intermediates.

1. rxn00966 | chorismate pyruvate-lyase (4-hydroxybenzoate-forming) | Chorismate => Pyruvate + 4-Hydroxybenzoate | EC 4.1.3.40
2. rxn00962 | 4-hydroxybenzoate,NADPH:oxygen oxidoreductase (3-hydroxylating) | NADPH + O2 + H+ + 4-Hydroxybenzoate => H2O + NADP + Protocatechuate | EC 1.14.13.2, 1.14.13.33
3. rxn48186 | unnamed reaction | NADPH + O2 + 2 H+ + Protocatechuate + HBr => 2 H2O + NADP + 3-bromo-4,5-dihydroxybenzoate
4. rxn42702 | unnamed reaction | NADPH + O2 + 3 H+ + HBr + 3-bromo-4,5-dihydroxybenzoate => 2 H2O + NADP + CO2 + 3,5-dibromobenzene-1,2-diol
5. rxn43618 | unnamed reaction | O2 + 2,4-Dibromophenol + 2 Reduced-ferredoxins + 3,5-dibromobenzene-1,2-diol <=> 2 H2O + 2 Oxidized-ferredoxins + 2,6'OH-BDE80
6. rxn42387 | unnamed reaction | H+ + 2,4-dibromo-6-(2,4-dibromo-6-hydroxyphenoxy)phenol <=> HBr + 3,6,8-tribromooxanthren-1-ol
7. rxn47712 | unnamed reaction | O2 + 2,4-Dibromophenol + 2 Reduced-ferredoxins + 3,5-dibromobenzene-1,2-diol <=> 2 H2O + 2 Oxidized-ferredoxins + 2,4-dibromo-6-(2,4-dibromo-6-hydroxyphenoxy)phenol

Classes: Halogenated Aromatic Compound Biosynthesis; Aromatic Compound Biosynthesis

Contains: 4-hydroxybenzoate biosynthesis II (bacteria)